iJB785: Phylloquinone biosynthesis
Organism: Synechococcus elongatus PCC 7942
9 reactions and 11 genes.

- Chorismate ⇌ Isochorismate in the cytosol. Isochorismate synthase (EC 5.4.4.2), encoded by SYNPCC7942_RS11120.
- 2-Oxoglutarate + H+ + Isochorismate → 2-succinyl-5-enolpyruvyl-6-hydroxy-3-cyclohexene-1-carboxylate + CO2 in the cytosol. 2-succinyl-5-enolpyruvyl-6-hydroxy-3-cyclohexene-1-carboxylate synthase (EC 2.2.1.9), encoded by SYNPCC7942_RS07340.
- 2-succinyl-5-enolpyruvyl-6-hydroxy-3-cyclohexene-1-carboxylate → 2-Succinyl-6-hydroxy-2,4-cyclohexadiene-1-carboxylate + Pyruvate in the cytosol. 2-succinyl-6-hydroxy-2,4-cyclohexadiene 1-carboxylate synthase (EC 4.2.99.20), encoded by SYNPCC7942_RS04015 or SYNPCC7942_RS12830.
- 2-Succinyl-6-hydroxy-2,4-cyclohexadiene-1-carboxylate → H2O + O-Succinylbenzoate in the cytosol. O-succinylbenzoate-CoA synthase (EC 4.2.1.113), encoded by SYNPCC7942_RS05245.
- ATP + CoA + O-Succinylbenzoate → AMP + Diphosphate + O-Succinylbenzoyl-CoA in the cytosol. O-succinylbenzoate-CoA ligase (EC 6.2.1.26), encoded by SYNPCC7942_RS05250.
- H+ + O-Succinylbenzoyl-CoA → 1,4-dihydroxy-2-napthoyl-CoA + H2O in the cytosol. 1,4-dihydroxy-2-napthoyl-CoA synthase, encoded by SYNPCC7942_RS03060.
- 1,4-dihydroxy-2-napthoyl-CoA + H2O → CoA + 1,4-Dihydroxy-2-naphthoate + H+ in the cytosol. 1,4-dihydroxy-2-napthoyl-CoA thioesterase, encoded by SYNPCC7942_RS08875.
- 1,4-Dihydroxy-2-naphthoate + NADP+ + Phytyl diphosphate → CO2 + Demethylphylloquinone + NADPH + Diphosphate in the cytosol. 1,4-dihydroxy-2-napthoyl phytyltransferase, encoded by SYNPCC7942_RS06990 and SYNPCC7942_RS12725.
- S-Adenosyl-L-methionine + Demethylphylloquinone → S-Adenosyl-L-homocysteine + H+ + Phylloquinone in the cytosol. Demethylphylloquinone methyltransferase (EC 2.1.1.163), encoded by SYNPCC7942_RS05635.

Genes: SYNPCC7942_RS11120, SYNPCC7942_RS05250, SYNPCC7942_RS07340, SYNPCC7942_RS05245, SYNPCC7942_RS06990, SYNPCC7942_RS12725, SYNPCC7942_RS05635, SYNPCC7942_RS03060, SYNPCC7942_RS04015, SYNPCC7942_RS12830, SYNPCC7942_RS08875